Complex: DNA polymerase alpha:primase complex
Organism: Homo sapiens
Complex Portal accession: CPX-2087
Also called: DPOLA-DPOA2-PRI1-PRI2 complex; Alpha DNA polymerase:primase complex; heterotetrameric polymerase alpha holoenzyme; pol-prim; primosome; Pol alpha-primase complex; polymerase alpha-primase complex
Assembly: Heterotetramer

Initiates DNA replication by synthesizing short RNA primers on the leading and lagging strand templates in a minimum of five steps: template binding, NTP binding, dinucleotide formation, extension to a functional RNA primer, and primer transfer to the POLA catalytic site for elongation into hybrid primers of about 35 nucleotides.

Gene Ontology: alpha DNA polymerase:primase complex (GO:0005658); DNA-directed 5'-3' RNA polymerase activity (GO:0003899); DNA replication initiation (GO:0006270); single-stranded DNA binding (GO:0003697)

Components:
tetra-mu3-sulfido-tetrairon (CHEBI:49883), 1 copy
POLA1 (DNA polymerase alpha catalytic subunit, UniProt P09884), 1 copy
PRIM1 (DNA primase small subunit, UniProt P49642), 1 copy
PRIM2 (DNA primase large subunit, UniProt P49643), 1 copy
POLA2 (DNA polymerase alpha subunit B, UniProt Q14181), 1 copy

EC: 2.7.7.7
Rhea reactions: RHEA:22508
Reactome: R-HSA-68507
PDB structures: 4Y97, 5EXR
hu.MAP: huMAP3_05326.1
Evidence: physical interaction evidence used in manual assertion (ECO:0000353); intact:EBI-850066
References: PMID 12806117, PMID 26975377